(22R,23R)-22,23-Dihydroxycampesterol <=> (22R,23R)-22,23-Dihydroxy-campest-4-en-3-one
KEGG reaction R07789

Equation
(22R,23R)-22,23-Dihydroxycampesterol <=> (22R,23R)-22,23-Dihydroxy-campest-4-en-3-one

Compounds
(22R,23R)-22,23-Dihydroxycampesterol (C16252, C28H48O3)
(22R,23R)-22,23-Dihydroxy-campest-4-en-3-one (C16253, C28H46O3)

Substrate-product pairs
(22R,23R)-22,23-Dihydroxycampesterol / (22R,23R)-22,23-Dihydroxy-campest-4-en-3-one (RC00146)

Pathways
Brassinosteroid biosynthesis (map00905)

Comment
unclear reaction

References
Bishop GJ. Refining the plant steroid hormone biosynthesis pathway. Trends Plant Sci 12:377-80 (2007) PMID:17693126
